Organism: Homo sapiens

Regulation collected from pathway and interaction resources:
- Signalling regulators without a cited paper, each activates [this complex]: PAXIP1+RIF1+TP53BP1, RAG1+RAG2 [KEGG-MEDICUS]
- Binding partners, no direction known: NONO [SPIKE; PMID 20421735]; POLM [SPIKE; PMID 12077346]; PTTG1 [SPIKE; PMID 11238996]

Intercellular roles and location: ecm, intracellular

Target: XRCC5+XRCC6
Identifier: complex of P12956_P13010